RNA polymerase II transcribes snRNA genes

Organism: Homo sapiens
Source: Reactome R-HSA-6807505; GO: snRNA transcription by RNA polymerase II (GO:0042795)

Small nuclear RNAs (snRNAs) play key roles in splicing and some of them, specifically the U1 and U2 snRNAs, are encoded by multicopy snRNA gene clusters containing tandem arrays of genes, about 30 in the RNU1 cluster (Bernstein et al. 1985) and about 10-20 in the RNU2 cluster (Van Ardsell and Weiner 1984). Whereas U6 snRNA genes are transcribed by RNA polymerase III, U1,U2, U4, U4atac, U5, U11, and U12 genes are transcribed by RNA polymerase II. Transcription of the U1 and U2 genes has been most extensively studied and the other snRNA genes as well as other genes with similar promoter structures, for example the SNORD13 gene, are inferred to be transcribed by similar reactions. The snRNA genes transcribed by RNA polymerase II are distinguished from mRNA-encoding genes by the presence of a proximal sequence element (PSE) rather than a TATA box and the presence of the Integrator complex rather than the Mediator complex (reviewed in Egloff et al. 2008, Jawdeker and Henry 2008).
The snRNA genes are among the most rapidly transcribed genes in the genome. The 5' transcribed region of the U2 snRNA gene is largely single-stranded during interphase and metaphase (Pavelitz et al. 2008) and chromatin within the transcribed region is cleared of nucleosomes (O'Reilly et al. 2014). Transcriptional activation of the RNA polymerase II transcribed snRNA genes begins with binding of transcription factors to the distal sequence element (DSE) of the promoter (reviewed in Hernandez 2001, Egloff et al. 2008, Jawdeker and Henry 2008). The factors, which include POU2F1 (Oct-1), POU2F2 (Oct-2), ZNF143 (Staf) and Sp1, promote binding of the SNAPc complex (also known as PTF and PBP) to the PSE. SNAPc helps clear the gene of nucleosomes (O'Reilly et al. 2014) and recruits initiation factors (TFIIA, TFIIB, TFIIE, TFIIF, and snTAFc:TBP) which recruit RNA polymerase II. Phosphorylation of the C-terminal domain (CTD) of RNA polymerase II (reviewed in Egloff and Murphy 2008) by CDK7 recruits RPAP2 and the Integrator complex, which is required for later processing of the 3' end of the pre-snRNA transcript (reviewed in Chen and Wagner 2010, Baillat and Wagner 2015). The Little Elongation Complex (LEC) also appears to bind around the time of transcription initiation (Hu et al. 2013). As transcription proceeds, RPAP2 dephosphorylates serine-5 and P-TEFb phosphorylates serine-2 of the CTD. As transcription reaches the end of the snRNA gene serine-7 of the CTD is phosphorylated. These marks serve to bind protein complexes and are required for 3' processing of the pre-snRNA (reviewed in Egloff and Murphy 2008). After transcription proceeds through the conserved 3' processing sequence of the pre-snRNA the Integrator complex cleaves the pre-snRNA. Transcription then terminates downstream in a less well characterized reaction that requires elements of the polyadenylation system.
PMID: 18631122, 18482001, 3837185, 24097444, 22622228, 20659008, 18442490, 18378697, 25882383, 23932780, 11390411, 6201719

Parent pathway: RNA Polymerase II Transcription

Steps in order:

Step 1. POU2F1 (OCT1) or POU2F2 (OCT2), SP1, and ZNF143 (STAF) bind the DSE of snRNA gene (U1, U2, U4, U4atac, U5, U11, U12)
SP1 + U1,U2,U4,U4atac,U5,U11,U12 gene + ZNF143 + POU2F1,2 → POU2F1,2:SP1:ZNF143:snRNA gene
Location: nucleoplasm
An octamer binding factor, POU2F1 (Oct-1) or POU2F2 (Oct-2), SP1, ZNF143 (Staf) and possibly other transcription factors bind the distal sequence element (DSE) in the promoter of the snRNA gene (Murphy et al. 1992, Strom et al. 1996, Murphy 1997, Hovde et al. 2002). These upstream transcription factors enhance subsequent binding of the SNAPc complex to the downstream proximal sequence element (PSE) of the promoter.
Where:
  U1,U2,U4,U4atac,U5,U11,U12 gene = any of RNU1-1 gene, RNU2-1 gene, RNU4-1 gene, RNU4ATAC gene, RNU5A-1 gene, RNU11 gene, RNU12 gene
  POU2F1,2 = any of POU2F1, POU2F2
  POU2F1,2:SP1:ZNF143:snRNA gene = complex of SP1, U1,U2,U4,U4atac,U5,U11,U12 gene, ZNF143, POU2F1,2
PMID: 1739980, 9153304, 9705341, 1535687, 1829677, 9009278, 8668525, 12414730, 11856838
Next: step 2

Step 2. SNAPc binds PSE of snRNA gene (U1, U2, U4, U4atac, U5, U11, U12)
POU2F1,2:SP1:ZNF143:snRNA gene + SNAPc → SNAPc:POU2F1,2:SP1:ZNF143:snRNA gene
Location: nucleoplasm
Transcription factors at the distal sequence element (DSE) recruit the SNAPc complex to bind the proximal sequence element (PSE) (Sadowski et al. 1993, Henry et al. 1995, Mittal et al. 1996, Ford and Hernandez 1997, Ford et al. 1998, Hovde et al. 2002, Jawdekar et al. 2006, James Faresse et al. 2012). Binding of SNAPc distinguishes snRNA promoters from promoters of mRNA-encoding genes, which have TATA or other elements rather than PSEs (Henry et al. 1995).
Where:
  SNAPc = complex of SNAPC3, SNAPC4, SNAPC2, SNAPC1, SNAPC5
  SNAPc:POU2F1,2:SP1:ZNF143:snRNA gene = complex of POU2F1,2:SP1:ZNF143:snRNA gene, SNAPc
PMID: 9188510, 23166507, 16901896, 7715707, 8628262, 8339931, 12414730, 11856838, 9832505
Next: step 3

Step 3. General transcription factors bind SNAPc:POU2F1:ZNF143:snRNA gene
TFIIA + CDK7 + TFIIF + snTAFc + TBP + SNAPc:POU2F1,2:SP1:ZNF143:snRNA gene + GTF2B + TFIIE + P-TEFb complex → Initiation factors:CDK7:snRNA gene
Location: nucleoplasm
The promoter of an snRNA gene binds the basal transcription factors TFIIA, TFIIB (GTF2B), TFIIE, and TFIIF (Bernues et al. 1993, Kuhlman et al. 1999). Rather than the TFIID complex found at promoters of mRNA-encoding genes, a unique complex containing TBP (Sadowski et al. 1993) and snTAFc is present at promoters of snRNA genes (Zaborowska et al. 2012). The P-TEFb complex is also observed at snRNA genes, however, it seems to play a role more in 3' processing than in elongation (Medlin et al. 2005). CDK7 is also present and phosphorylates the C-terminal domain of RNA polymerase II (Glover-Cutter et al. 2009).
Where:
  TFIIA = complex of GTF2A1(1-274), GTF2A1(275-376), GTF2A2
  TFIIF = complex of GTF2F2, GTF2F1
  snTAFc = complex of TAF11, TAF5, TAF9, TAF13, TAF6, TAF8
  TFIIE = complex of GTF2E2, GTF2E1
  P-TEFb complex = complex of CDK9, CCNT1,CCNT2,CCNK
  CCNT1,CCNT2,CCNK = any of CCNK, CCNT1, CCNT2
  Initiation factors:CDK7:snRNA gene = complex of TFIIA, CDK7, TFIIF, snTAFc, TBP, SNAPc:POU2F1,2:SP1:ZNF143:snRNA gene, GTF2B, TFIIE, P-TEFb complex
PMID: 22441827, 8253082, 19667075, 10022900, 16308568, 8339931
Next: step 4

Step 4. RNA polymerase II binds TBP:TFIIB:TFIIA:TFIIE:TFIIF:snTAFc:CDK7:SNAPc:POU2F1:ZNF143:RNU1-1,RNU2-1 gene
RNA Polymerase II holoenzyme complex (unphosphorylated) + Initiation factors:CDK7:snRNA gene → RNA polymerase II (unphosphorylated):Initiation factors:CDK7:snRNA gene
Location: nucleoplasm
The basal initiation factors TFIIA, TFIIB, TFIIE, TFIIF, and TBP:snTAFc recruit unphosphorylated RNA polymerase II to the promoter of the (U1, U2, U4, U5) snRNA gene (Gunderson et al. 1990, Kuhlman et al. 1999, Zaborowska et al. 2012).
Where:
  RNA Polymerase II holoenzyme complex (unphosphorylated) = complex of POLR2J, POLR2G, POLR2H, POLR2E, POLR2L, POLR2B, POLR2K, POLR2I, POLR2D, POLR2A, POLR2C, POLR2F
  RNA polymerase II (unphosphorylated):Initiation factors:CDK7:snRNA gene = complex of RNA polymerase II (unphosphorylated):Initiation factors, SNAPc:POU2F1,2:SP1:ZNF143:snRNA gene
  RNA polymerase II (unphosphorylated):Initiation factors = complex of TFIIA, CDK7, TFIIF, snTAFc, TBP, RNA Polymerase II holoenzyme complex (unphosphorylated), GTF2B, TFIIE, P-TEFb complex
PMID: 22441827, 2125285, 10022900
Next: step 5

Step 5. CDK7 phosphorylates serine-5 and serine-7 of heptad repeats in C-terminal domain of RNA polymerase II at snRNA promoter
RNA polymerase II (unphosphorylated):Initiation factors:CDK7:snRNA gene + 14 ATP → 14 ADP + snRNA gene preinitiation complex
Location: nucleoplasm
Catalyst: RNA polymerase II (unphosphorylated):Initiation factors:CDK7:snRNA gene, protein serine/threonine kinase activity (active unit: CDK7) (EC 2.7.11.-)
CDK7 phosphorylates serine-5 residues of heptad repeats (consensus YSPTSPS) in the C-terminal domain (CTD) of the large subunit (POLR2A) of RNA polymerase II. Serine-7 residues of the heptad repeats are also phosphorylated at promoters of snRNA genes (Egloff et al. 2007) and CDK7 is required for phosphorylation of serine-7 in vivo (Glover-Cutter et al. 2009). P-TEFb and DNA-PK are able to phosphorylate serine-7 in vitro (Glover-Cutter et al. 2009, Egloff et al. 2010). Impairment of CTD phosphorylation does not appear to affect transcription of snRNA genes but rather impairs 3' processing of the pre-snRNA (Medlin et al. 2003, Jacobs et al. 2004).
Where:
  snRNA gene preinitiation complex = complex of Initiation factors:CDK7:snRNA gene, RNA Polymerase II holoenzyme complex (p-Ser5,7 CTD)
  RNA Polymerase II holoenzyme complex (p-Ser5,7 CTD) = complex of POLR2J, p-S5,S7(CTD)-POLR2A, POLR2G, POLR2H, POLR2E, POLR2L, POLR2B, POLR2K, POLR2I, POLR2D, POLR2C, POLR2F
  p-S5,S7(CTD)-POLR2A: with O-phospho-L-serine at 1843, O-phospho-L-serine at 1845, O-phospho-L-serine at 1850, O-phospho-L-serine at 1857, O-phospho-L-serine at 1864, O-phospho-L-serine at 1871, O-phospho-L-serine at 1878, O-phospho-L-serine at 1892, O-phospho-L-serine at 1899, O-phospho-L-serine at 1906, O-phospho-L-serine at 1913, O-phospho-L-serine at 1920, O-phospho-L-serine at 1927, O-phospho-L-serine at 1934
PMID: 18079403, 12574128, 19667075, 14701755, 20457598
Next: step 6

Step 6. RPAP2 binds RNA polymerase II phosphorylated at serine-7 residues of heptad repeats in the C-terminal domain
RPAP2 + RPRD2 + snRNA gene preinitiation complex + RPRD1A,B:RPRD1A,B → RPAP2:RPRD1A,B:RPRD2:RNA polymerase II (phosphoserine-5,7):Initiation factors:snRNA gene
Location: nucleoplasm
The protein phosphatase RPAP2 binds RNA polymerase II phosphorylated at serine-7 of the C-terminal domain (CTD) (Egloff et al. 2012). RPRD1A and RPRD1B bind RNA polymerase II with RPAP2 and appear to act as scaffolds for the complex (Ni et al. 2011, Ni et al. 2014).
Where:
  RPRD1A,B:RPRD1A,B = complex of 2 RPRD1A,B
  RPRD1A,B = any of RPRD1A, RPRD1B
  RPAP2:RPRD1A,B:RPRD2:RNA polymerase II (phosphoserine-5,7):Initiation factors:snRNA gene = complex of RNA polymerase II (phospho-Ser5,7 CTD):RPRD1A,B:RPRD2:RPAP2, Initiation factors:CDK7:snRNA gene
  RNA polymerase II (phospho-Ser5,7 CTD):RPRD1A,B:RPRD2:RPAP2 = complex of RPAP2, RPRD2, RNA Polymerase II holoenzyme complex (p-Ser5,7 CTD), RPRD1A,B:RPRD1A,B
PMID: 22137580, 24997600, 22231121
Next: step 7

Step 7. Pre-snRNA transcript initiation, Integrator binding, LEC binding
Integrator + CTP + LEC + GTP + UTP + ATP + RPAP2:RPRD1A,B:RPRD2:RNA polymerase II (phosphoserine-5,7):Initiation factors:snRNA gene → RNA polymerase II (phosphoserine-5,7):RPRD1A,B:RPRD2:RPAP2:Integrator:LEC:pre-snRNA:Initiation factors:snRNA gene
Location: nucleoplasm
Catalyst: RPAP2:RPRD1A,B:RPRD2:RNA polymerase II (phosphoserine-5,7):Initiation factors:snRNA gene, DNA-directed RNA polymerase activity (active unit: RNA Polymerase II holoenzyme complex (p-Ser5,7 CTD)) (EC 2.7.7.6)
Activators (+): DSIF complex
In an unknown order of events, RNA polymerase II initiates transcription and the Integrator complex (Baillat et al. 2005) and Little Elongation Complex (LEC, Hu et al. 2013) are recruited to phosphorylated RNA polymerase II (Egloff et al. 2010). The Integrator complex interacts with RPAP2, which binds phosphoserine-7 of the C-terminal domain (CTD) of RNA polymerase II and is required for recruitment of Integrator (Egloff et al. 2007, Egloff et al. 2012). RPAP2 interacts with the putative scaffold proteins RPRD1A and RPRD1B at the CTD (Ni et al. 2011, Ni et al. 2014) and DSIF is required for recruitment of Integrator (Skaar et al. 2015). The Integrator complex does not seem to play a significant role in subsequent elongation of the pre-snRNA transcript but is critical for processing of the 3' end of the pre-snRNA.
Where:
  Integrator = complex of INTS12, ASUN (INTS13), VWA9 (INTS14), INTS3, CPSF3L (INTS11), NABP1,2, INTS6, INTS9, INTS10, INTS4, INTS8, INTS2, INTS5, INTS1, INTS7
  NABP1,2 = any of NABP1, NABP2
  LEC = complex of ICE2, ZC3H8, ELL,ELL2,ELL3, ICE1
  ELL,ELL2,ELL3 = any of ELL, ELL2, ELL3
  RNA polymerase II (phosphoserine-5,7):RPRD1A,B:RPRD2:RPAP2:Integrator:LEC:pre-snRNA:Initiation factors:snRNA gene = complex of Initiation factors:CDK7:snRNA gene, pre-snRNA, RNA polymerase II (phospho-Ser5,7 CTD):RDRP1A,B:RDRP2:RPAP2:Integrator:LEC
  RNA polymerase II (phospho-Ser5,7 CTD):RDRP1A,B:RDRP2:RPAP2:Integrator:LEC = complex of RPAP2, RPRD2, Integrator, LEC, RNA Polymerase II holoenzyme complex (p-Ser5,7 CTD), RPRD1A,B:RPRD1A,B
  DSIF complex = complex of SUPT4H1, p-SUPT5H
  p-SUPT5H: with phosphorylated residue
PMID: 18079403, 22137580, 16239144, 23932780, 25675981, 24997600, 22231121, 20457598
Next: step 8

Step 8. Pre-snRNA is elongated and capped with 7-methylguanosine
CTP + GTP + UTP + RNA polymerase II (phosphoserine-5,7):RPRD1A,B:RPRD2:RPAP2:Integrator:LEC:pre-snRNA:Initiation factors:snRNA gene + ATP → RNA polymerase II (phosphoserine-2,7):RPAP2:Integrator:LEC:capped pre-snRNA:Initiation factors:snRNA gene
Location: nucleoplasm
Catalyst: RNA polymerase II (phosphoserine-5,7):RPRD1A,B:RPRD2:RPAP2:Integrator:LEC:pre-snRNA:Initiation factors:snRNA gene, DNA-directed RNA polymerase activity (active unit: RNA Polymerase II holoenzyme complex (p-Ser5,7 CTD)) (EC 2.7.7.6)
Activators (+): RNA polymerase II (phosphoserine-5,7):RPRD1A,B:RPRD2:RPAP2:Integrator:LEC:pre-snRNA:Initiation factors:snRNA gene (active unit: RPAP2) | RNA polymerase II (phosphoserine-5,7):RPRD1A,B:RPRD2:RPAP2:Integrator:LEC:pre-snRNA:Initiation factors:snRNA gene (active unit: P-TEFb complex)
A 7-methylguanosine triphosphate group is added to the 5' end of the pre-snRNA during transcription elongation (Mattaj 1986). The capping enzyme and cap methyltransferase involved in mRNA capping may also be responsible for this reaction. In the case of mRNA capping, the capping enzyme is targeted to the pre-mRNA by interaction with the phosphorylated C-terminal domain (CTD) of RNA polymerase II (McCracken et al. 1997). During elongation, the phosphorylation pattern of the CTD also changes: serine-5 is dephosphorylated by RPAP2 (Egloff et al. 2012) interacting with RPRD1A and RPRD1B (Ni et al. 2011, Ni et al. 2014) and serine-2 is phosphoryated by P-TEFb. Serine-7 is also phosphorylated, possibly, however the responsible kinase is not certain. The order of the capping and phosphorylation events is unknown.
Where:
  RNA polymerase II (phosphoserine-2,7):RPAP2:Integrator:LEC:capped pre-snRNA:Initiation factors:snRNA gene = complex of RNA polymerase II (phospho-Ser2,7 CTD):RPRD1A,B:RPRD2:RPAP2:Integrator:LEC, 5' 7-methylguanosine triphosphate pre-snRNA, Initiation factors:CDK7:snRNA gene
  RNA polymerase II (phospho-Ser2,7 CTD):RPRD1A,B:RPRD2:RPAP2:Integrator:LEC = complex of RPAP2, RPRD2, RNA Polymerase II holoenzyme complex (p-Ser2,7 CTD), Integrator, LEC, RPRD1A,B:RPRD1A,B
  RNA Polymerase II holoenzyme complex (p-Ser2,7 CTD) = complex of POLR2J, POLR2G, POLR2H, p-S2,S7(CTD)-POLR2A, POLR2E, POLR2L, POLR2B, POLR2K, POLR2I, POLR2D, POLR2C, POLR2F
  p-S2,S7(CTD)-POLR2A: with O-phospho-L-serine at 1845, O-phospho-L-serine at 1847, O-phospho-L-serine at 1861, O-phospho-L-serine at 1868, O-phospho-L-serine at 1875, O-phospho-L-serine at 1882, O-phospho-L-serine at 1889, O-phospho-L-serine at 1896, O-phospho-L-serine at 1910, O-phospho-L-serine at 1917, O-phospho-L-serine at 1924, O-phospho-L-serine at 1931
  5' 7-methylguanosine triphosphate pre-snRNA = complex of m7G cap, pre-snRNA
  m7G cap = 7-methylguanosine 5'-phosphate(1+)
PMID: 22137580, 24997600, 9407024, 22231121, 2944599
Next: step 9

Step 9. CBCAP complex binds 7-methylguanosine cap of snRNA
SRRT + RNA polymerase II (phosphoserine-2,7):RPAP2:Integrator:LEC:capped pre-snRNA:Initiation factors:snRNA gene + Cap Binding Complex (CBC) + PHAX → RNA polymerase II (phosphoserine-2,7):RPAP2:Integrator:LEC:CBCAP:capped pre-snRNA:Initiation factors:snRNA gene
Location: nucleoplasm
As the capped pre-snRNA continues to be elongated, the CBCAP complex comprising NCBP1 (CBP80), NCBP2 (CBP20), SRRT (ARS2) and PHAX binds the 7-methylguanosine cap (Hallais et al. 2013). The CBCAP complex enhances 3' processing of the pre-snRNA (Hallais et al. 2013) and participates in export of the snRNA from the nucleus to the cytosol, where the snRNA is further modified and assembled with proteins into pre-snRNPs.
Where:
  Cap Binding Complex (CBC) = complex of NCBP2, NCBP1
  RNA polymerase II (phosphoserine-2,7):RPAP2:Integrator:LEC:CBCAP:capped pre-snRNA:Initiation factors:snRNA gene = complex of RNA polymerase II (phospho-Ser2,7 CTD):RPRD1A,B:RPRD2:RPAP2:Integrator:LEC, CBCAP:capped pre-snRNA, Initiation factors:CDK7:snRNA gene
  CBCAP:capped pre-snRNA = complex of 5' 7-methylguanosine triphosphate pre-snRNA, SRRT, Cap Binding Complex (CBC), PHAX
PMID: 24270878
Next: step 10

Step 10. Integrator complex processes the 3' end of snRNA
RNA polymerase II (phosphoserine-2,7):RPAP2:Integrator:LEC:CBCAP:capped pre-snRNA:Initiation factors:snRNA gene → RNA polymerase II (phosphoserine-2,7):RPAP2:Integrator:LEC:Initiation factors:snRNA gene + CBCAP:capped snRNA U1,U2,U4,U4atac,U5,U11,U12
Location: nucleoplasm
Catalyst: RNA polymerase II (phosphoserine-2,7):RPAP2:Integrator:LEC:CBCAP:capped pre-snRNA:Initiation factors:snRNA gene, RNA endonuclease activity (active unit: Integrator)
Activators (+): PCF11 | SSU72
Transcription of the pre-snRNA extends through a conserved region, the 3' box, and terminates downstream. The heterodimeric subunits INTS9 and INTS11 within the Integrator complex form an endoribonuclease that cleaves the pre-snRNA at a location 5' to the 3' box (Baillat et al. 2005, Abrecht and Wagner 2012, Skaar et al. 2015), releasing the capped snRNA bound to the cap binding complex. Factors that bind the 5' cap of the pre-snRNA enhance processing at the 3' end (Hallais et al. 2013) and polyadenlyation factors PCF11 and SKU72 are required for transcription termination (O'Reilly et al. 2014). The remainder of the transcript downstream of the cleavage site is presumably degraded by exoribonuclease.
Where:
  RNA polymerase II (phosphoserine-2,7):RPAP2:Integrator:LEC:Initiation factors:snRNA gene = complex of RNA polymerase II (phospho-Ser2,7 CTD):RPRD1A,B:RPRD2:RPAP2:Integrator:LEC, Initiation factors:CDK7:snRNA gene
  CBCAP:capped snRNA U1,U2,U4,U4atac,U5,U11,U12 = complex of 7-methylguanosine capped snRNA U1,U2,U4,U4atac,U5,U11,U12, SRRT, Cap Binding Complex (CBC), PHAX
  7-methylguanosine capped snRNA U1,U2,U4,U4atac,U5,U11,U12 = complex of m7G cap, U1,U2,U4,U4atac,U5,U11,U12 snRNA
  U1,U2,U4,U4atac,U5,U11,U12 snRNA = any of U1 snRNA (V00590), U2 snRNA (X59360), U4 snRNA (X59361), U4atac snRNA (RNU4ATAC), U5 snRNA (X04293), U11 snRNA (RNU11), U12 snRNA (RNU12)
PMID: 24097444, 25675981, 16239144, 22252320, 24270878
Next: step 11

Step 11. Dephosphorylation and dissociation of RNA polymerase II at 3' end of snRNA gene
RNA polymerase II (phosphoserine-2,7):RPAP2:Integrator:LEC:Initiation factors:snRNA gene → RPAP2 + RPRD2 + Integrator + RNA Polymerase II holoenzyme complex (unphosphorylated) + LEC + Initiation factors:CDK7:snRNA gene + 12 Pi + RPRD1A,B:RPRD1A,B
Location: nucleoplasm
Like RNA polymerase II at mRNA-encoding genes, RNA polymerase II at snRNA genes is believed to be dephosphorylated at the C-terminal domain (CTD) in order to begin another round of transcription. RNA polymerase II and factors bound to its C-terminal domain (CTD) dissociate and RNA polymerase II dissociates from the 3' end of the snRNA gene. The order of events is unclear.

Members (85): CCNK, CCNT1, CCNT2, CDK7, CDK9, ELL, ELL2, ELL3, GTF2A1, GTF2A2, GTF2B, GTF2E1, GTF2E2, GTF2F1, GTF2F2, ICE1, ICE2, INTS1, INTS10, INTS11, INTS12, INTS13, INTS14, INTS2, INTS3, INTS4, INTS5, INTS6, INTS7, INTS8, INTS9, NABP1, NABP2, NCBP1, NCBP2, PCF11, PHAX, POLR2A, POLR2B, POLR2C, POLR2D, POLR2E, POLR2F, POLR2G, POLR2H, POLR2I, POLR2J, POLR2K, POLR2L, POU2F1, POU2F2, RNU1-1, RNU11, RNU12, RNU2-1, RNU4-1, RNU4ATAC, RNU5A-1, RPAP2, RPRD1A, RPRD1B, RPRD2, SNAPC1, SNAPC2, SNAPC3, SNAPC4, SNAPC5, SP1, SRRT, SSU72, SUPT4H1, SUPT5H, TAF11, TAF13, TAF5, TAF6, TAF8, TAF9, TBP, V00590, X04293, X59360, X59361, ZC3H8, ZNF143